1,3-Dihydroxy-N-methylacridone (cpd08877) in ModelSEED biochemistry

formula C14H11NO3, charge 0, mass 241.0; SMILES Cn1c2ccccc2c(=O)c2c(O)cc(O)cc21; InChIKey GDALETGZDYOOGB-UHFFFAOYSA-N

Synonyms: 1,3-Dihydroxy-N-methyl-acridone; 1,3-dihydroxy-10-methylacridin-9(10H)-one

KEGG C12093; MetaCyc 13-DIHYDROXY-N-METHYLACRIDONE; ChEBI 30306

Formed in:
- 3 H+ + 3 Malonyl-CoA + N-Methylanthraniloyl-CoA => H2O + 4 CoA + 3 CO2 + 1,3-Dihydroxy-N-methylacridone (rxn05016, EC 2.3.1.159)
- Acronine => 1,3-Dihydroxy-N-methylacridone (rxn12116)
- Rutacridone => 1,3-Dihydroxy-N-methylacridone (rxn12117)
- 3 Malonyl-CoA + N-Methylanthraniloyl-CoA <=> 4 CoA + 3 CO2 + 1,3-Dihydroxy-N-methylacridone (rxn17463, EC 2.3.1.159)
Consumed in:
- 1,3-Dihydroxy-N-methylacridone => Melicopicine (rxn12115)